Ligand: [Pro34]PYY (human)
Type: peptide

Targets:
- Y1 receptor [NPY1R] (agonist, full agonist; human)
- Y2 receptor [NPY2R] (agonist, full agonist; pKi 6.3; human; PMID 8632753)
- Y4 receptor [Npy4r] (agonist, full agonist; pKi 9.5; mouse; PMID 16807358)
- Y4 receptor [Npy4r] (agonist, full agonist; pKi 8.6; rat; PMID 9210181)
- Y4 receptor [NPY4R] (agonist, full agonist; pKi 8.9; human; PMID 16807358)